# Ponezumab (USAN/INN)
KEGG drug D09952

Properties:
  Formula: C6552H10158N1730O2090S52
  Exact mass: 148178.7240
  Mol weight: 148270.58
  Type: Peptide Monoclonal antibody
  Sequence: (Heavy chain) QVQLVQSGAE VKKPGASVKV SCKASGYYTE AYYIHWVRQA PGQGLEWMGR IDPATGNTKY APRLQDRVTM TRDTSTSTVY MELSSLRSED TAVYYCASLY SLPVYWGQGT TVTVSSASTK GPSVFPLAPC SRSTSESTAA LGCLVKDYFP EPVTVSWNSG ALTSGVHTFP AVLQSSGLYS LSSVVTVPSS NFGTQTYTCN VDHKPSNTKV DKTVERKCCV ECPPCPAPPV AGPSVFLFPP KPKDTLMISR TPEVTCVVVD VSHEDPEVQF NWYVDGVEVH NAKTKPREEQ FNSTFRVVSV LTVVHQDWLN GKEYKCKVSN KGLPSSIEKT ISKTKGQPRE PQVYTLPPSR EEMTKNQVSL TCLVKGFYPS DIAVEWESNG QPENNYKTTP PMLDSDGSFF LYSKLTVDKS RWQQGNVFSC SVMHEALHNH YTQKSLSLSP GK (Light chain) DVVMTQSPLS LPVTLGQPAS ISCKSSQSLL YSDAKTYLNW FQQRPGQSPR RLIYQISRLD PGVPDRFSGS GSGTDFTLKI SRVEAEDVGV YYCLQGTHYP VLFGQGTRLE IKRTVAAPSV FIFPPSDEQL KSGTASVVCL LNNFYPREAK VQWKVDNALQ SGNSQESVTE QDSKDSTYSL SSTLTLSKAD YEKHKVYACE VTHQGLSSPV TKSFNRGEC (Disulfide bridge: H22-H96, H143-H199, H256-H316, H362-H420, H218-H'218, H219-H'219, H222-H'222, H225-H'225, L23-L93, L139-L199, H130-L219)

Efficacy:
  Dementia therapeutic agent

Targets:
  Amyloid beta

Comment:
  Treatment of Alzheimer's disease

Cross-references:
  CAS: 1178862-65-1
  PubChem: 124490631
